GLE1: pathway-derived functional interactions
Reactome functional interaction network. Organism: Homo sapiens.

GLE1 acts on [activation] ALYREF, CASC3, EIF4A3, MAGOH, MAGOHB, NCBP1, NCBP2, NXF1, NXF2, NXT1, POLDIP3, RBM8A, RNPS1, SRRM1, UPF3B.
GLE1 is functionally linked, without direction, to [same reaction] AAAS, NDC1, NUP107, NUP133, NUP153, NUP155, NUP160, NUP188, NUP205, NUP210, NUP214, NUP35, NUP37, NUP42, NUP43, NUP50, NUP54, NUP58, NUP62, NUP85, NUP88, NUP93, NUP98, POM121, POM121C, RAE1, RANBP2, SEC13, SEH1L, TPR.